Prefumagillin
KEGG compound C22650

## Properties
Formula: C28H38O5
Exact mass: 454.2719
Mol weight: 454.60

## Reactions
Fumagillol + Dodecapentaenoyl-[acyl-carrier protein] <=> Prefumagillin + Acyl-carrier protein (R13146)
Prefumagillin <=> Fumagillin (R13147)

## Pathways
Biosynthesis of various antibiotics (map00998)
Metabolic pathways (map01100)
Biosynthesis of secondary metabolites (map01110)

## Modules
Fumagillin biosynthesis, farnesyl-PP => fumagillin (M00969)

## Cross-references
PubChem: 497620009
